Drug group: Bocodepsin
KEGG drug group DG03260

[Members]
- D12551  Bocodepsin (USAN)
- D12552  Bocodepsin besylate (USAN)
